JAK-STAT signaling pathway
Priority index for critical Covid-19 identifies clinically actionable targets and drugs. Zhiqiang Zhang, et al. Commun Biol. 2024;7(NA). PMC10873402, F5

Its member genes are color-coded by priority rating, with leading target genes highlighted in bold

Automatic matches of the figure's words to Homo sapiens gene names (unchecked): EPOR, CNTF, LEP, PRLR, GHR, CSF3, GH1, PRL, MPL, CSF3R, THPO, EPO, CSH1, LEPR, CNTFR, IL6R, IL6, IL9, IL15, IL6ST, IL7R, CTF1, IL7, IL21, LIFR, IL9R, STAM2, STAM, OSMR, LIF, IL2, IL13, IL2RA, OSM, IL4, TSLP, CSF2RA, IL2RB, JAK1, STAT1, IRF9, IL23A, CSF2, IL2RG, CSF2RB, JAK2, PTPN6, STAT2, IL5, IL12A, IL17D, IL3RA, IL4R, JAK3, PTPN2, STAT3, IL3, IL12B, IL11, IL5RA, IL13RA1, TYK2, STAT4, STAT5B, IL11RA, IL13RA2, STAT5A, STAT6, IL15RA, IL23R, IL21R, IL12RB1, CRLF2, IL12RB2, PTPN11, SOS1, HRAS, IFNGR2, IFNGR1, GRB2, SOS2, IL20, IFNG, IFNB1, IFNA10, IFNL1, IFNA2, IL10, IFNA4, IFNL2, IFNA14, IFNA16, IL24, IFNA5, IFNL3, IFNA17, IFNA1, IFNE, IFNA7, IFNA8, IFNW1, IFNK, IFNA21, IL20RA, IL20RB, IL22RA1, IFNAR1, IFNAR2, IL22RA2, RAF1, IL10RA, PIK3CA, PIK3R1, AKT1, MTOR, IL10RB, PIK3CB, PIK3R2, AKT2, IL27RA, IFNLR1, PIK3CD, PIK3R3, AKT3
